Reaction: D-Glyceraldehyde 3-phosphate + Pyruvate <-> CO2 + 1-Deoxy-D-xylulose 5-phosphate (SABIO-RK)

Escherichia coli: 1-deoxy-D-xylulose-5-phosphate synthase (EC 2.2.1.7), dxs (P77488). Source: 1-Deoxy-D-xylulose 5-phosphate synthase catalyzes a novel random sequential mechanism (PMID 21878632).
  - Pyruvate + D-Glyceraldehyde 3-phosphate => CO2 + 1-Deoxy-D-xylulose 5-phosphate; cofactor Thiamine diphosphate; rate law Michaelis-Menten; recombinant; pH 8, 37 °C; Km(D-Glyceraldehyde 3-phosphate) 3.03e-05 ± 5.1e-06 M, concentration(Thiamine diphosphate) 0.001 M, concentration(unknown compound) 1e-07 M, kcat/Km(D-Glyceraldehyde 3-phosphate) 1.263e+05 ± 1.467e+04 M^-1 s^-1, kcat 3.828 ± 0.1167 s^-1
  - Pyruvate + D-Glyceraldehyde 3-phosphate => CO2 + 1-Deoxy-D-xylulose 5-phosphate; cofactor Thiamine diphosphate; rate law Michaelis-Menten; recombinant; pH 8, 37 °C; Km(Pyruvate) 7.93e-05 ± 5e-06 M, concentration(unknown compound) 1e-07 M, kcat 3.828 ± 0.1167 s^-1, concentration(Thiamine diphosphate) 0.001 M, kcat/Km(Pyruvate) 5.067e+04 ± 3833 M^-1 s^-1
  - D-Glyceraldehyde 3-phosphate + Pyruvate => CO2 + 1-Deoxy-D-xylulose 5-phosphate; cofactor Thiamine diphosphate; rate law Michaelis-Menten; recombinant; pH 8, 37 °C; kcat 2.56 ± 0.1133 s^-1, concentration(Thiamine diphosphate) 0.001 M, concentration(unknown compound) 1e-07 M, Km(D-Glyceraldehyde 3-phosphate) 2.35e-05 ± 1.7e-06 M, kcat/Km(D-Glyceraldehyde 3-phosphate) 1.142e+05 ± 6000 M^-1 s^-1, concentration(D-Glyceraldehyde 3-phosphate) 0 to 0.0005 M
  - D-Glyceraldehyde 3-phosphate + Pyruvate => 1-Deoxy-D-xylulose 5-phosphate + CO2; cofactor Thiamine diphosphate; rate law Michaelis-Menten; recombinant; pH 8, 37 °C; concentration(Pyruvate) 0 to 0.001 M, kcat/Km(Pyruvate) 5.267e+04 ± 7500 M^-1 s^-1, concentration(unknown compound) 1e-07 M, Km(Pyruvate) 4.87e-05 ± 8e-06 M, kcat 2.56 ± 0.1133 s^-1, concentration(Thiamine diphosphate) 0.001 M
  - Pyruvate + D-Glyceraldehyde 3-phosphate => CO2 + 1-Deoxy-D-xylulose 5-phosphate; cofactor Thiamine diphosphate; rate law Michaelis-Menten; recombinant; pH 8, 37 °C; concentration(unknown compound) 1e-07 M, Km(D-Glyceraldehyde 3-phosphate) 5.25e-05 ± 8.3e-06 M, kcat/Km(D-Glyceraldehyde 3-phosphate) 5.2e+04 ± 3667 M^-1 s^-1, kcat 2.425 ± 0.2117 s^-1, concentration(Thiamine diphosphate) 0.001 M
  - D-Glyceraldehyde 3-phosphate + Pyruvate => 1-Deoxy-D-xylulose 5-phosphate + CO2; cofactor Thiamine diphosphate; rate law Michaelis-Menten; recombinant; pH 8, 37 °C; kcat 2.425 ± 0.2117 s^-1, kcat/Km(Pyruvate) 2.617e+04 ± 4000 M^-1 s^-1, Km(Pyruvate) 8.63e-05 ± 1.62e-05 M, concentration(Thiamine diphosphate) 0.001 M, concentration(unknown compound) 1e-07 M
  - Pyruvate + D-Glyceraldehyde 3-phosphate => 1-Deoxy-D-xylulose 5-phosphate + CO2; cofactor Thiamine diphosphate; rate law Michaelis-Menten; recombinant; pH 8, 37 °C; kcat 3.483 ± 0.105 s^-1, Km(D-Glyceraldehyde 3-phosphate) 0.000279 ± 7.2e-06 M, kcat/Km(D-Glyceraldehyde 3-phosphate) 1.267e+04 ± 666.7 M^-1 s^-1, concentration(unknown compound) 1e-07 M, concentration(Thiamine diphosphate) 0.001 M
  - D-Glyceraldehyde 3-phosphate + Pyruvate => CO2 + 1-Deoxy-D-xylulose 5-phosphate; cofactor Thiamine diphosphate; rate law Michaelis-Menten; recombinant; pH 8, 37 °C; kcat 3.483 ± 0.105 s^-1, concentration(unknown compound) 1e-07 M, kcat/Km(Pyruvate) 4.533e+04 ± 3833 M^-1 s^-1, concentration(Thiamine diphosphate) 0.001 M, Km(Pyruvate) 7.47e-05 ± 7.3e-06 M
  - D-Glyceraldehyde 3-phosphate + Pyruvate => CO2 + 1-Deoxy-D-xylulose 5-phosphate; cofactor Thiamine diphosphate; rate law Michaelis-Menten; recombinant; pH 8, 37 °C; concentration(Thiamine diphosphate) 0.001 M, concentration(unknown compound) 1e-07 M, kcat/Km(D-Glyceraldehyde 3-phosphate) 9.283e+04 ± 1.05e+04 M^-1 s^-1, Km(D-Glyceraldehyde 3-phosphate) 3.6e-05 ± 4.9e-06 M, kcat 2.883 ± 0.18 s^-1
  - Pyruvate + D-Glyceraldehyde 3-phosphate => CO2 + 1-Deoxy-D-xylulose 5-phosphate; cofactor Thiamine diphosphate; rate law Michaelis-Menten; recombinant; pH 8, 37 °C; concentration(Thiamine diphosphate) 0.001 M, concentration(unknown compound) 1e-07 M, Km(Pyruvate) 0.000129 ± 1.3e-05 M, kcat/Km(Pyruvate) 2e+04 ± 2333 M^-1 s^-1, kcat 2.883 ± 0.18 s^-1
  - D-Glyceraldehyde 3-phosphate + Pyruvate => CO2 + 1-Deoxy-D-xylulose 5-phosphate; cofactor Thiamine diphosphate; rate law Michaelis-Menten; recombinant; pH 8, 37 °C; concentration(unknown compound) 1e-07 M, concentration(Thiamine diphosphate) 0.001 M, kcat 4.1 ± 0.2167 s^-1, Km(D-Glyceraldehyde 3-phosphate) 0.000226 ± 3.2e-05 M
  - D-Glyceraldehyde 3-phosphate + Pyruvate => 1-Deoxy-D-xylulose 5-phosphate + CO2; cofactor Thiamine diphosphate; rate law Michaelis-Menten; recombinant; pH 8, 37 °C; Km(Pyruvate) 0.0011 ± 0.0003 M, concentration(Thiamine diphosphate) 0.001 M, concentration(unknown compound) 1e-07 M, kcat 4.1 ± 0.2167 s^-1
  - Pyruvate + D-Glyceraldehyde 3-phosphate => CO2 + 1-Deoxy-D-xylulose 5-phosphate; cofactor Thiamine diphosphate
  - Pyruvate + D-Glyceraldehyde 3-phosphate => 1-Deoxy-D-xylulose 5-phosphate + CO2; cofactor Thiamine diphosphate
  - D-Glyceraldehyde 3-phosphate + Pyruvate => 1-Deoxy-D-xylulose 5-phosphate + CO2; cofactor Thiamine diphosphate
  - D-Glyceraldehyde 3-phosphate + Pyruvate => CO2 + 1-Deoxy-D-xylulose 5-phosphate; inhibited by 3-Fluoropyruvate; cofactor Thiamine diphosphate; rate law Competitive inhibition; recombinant; pH 8, 37 °C; concentration(Pyruvate) 0 to 0.00025 M, concentration(unknown compound) 1e-07 M, Ki(3-Fluoropyruvate) 4.3e-07 ± 1.35e-07 M, concentration(Thiamine diphosphate) 0.001 M, concentration(3-Fluoropyruvate) 2e-06 to 6e-06 M
  - Pyruvate + D-Glyceraldehyde 3-phosphate => 1-Deoxy-D-xylulose 5-phosphate + CO2; inhibited by 3-Fluoropyruvate; cofactor Thiamine diphosphate; rate law Noncompetitive inhibition; recombinant; pH 8, 37 °C; concentration(3-Fluoropyruvate) 2e-06 to 6e-06 M, concentration(unknown compound) 1e-07 M, Ki(3-Fluoropyruvate) 3.2e-06 ± 3e-07 M, concentration(Thiamine diphosphate) 0.001 M, concentration(D-Glyceraldehyde 3-phosphate) 0 to 0.0001 M
  - D-Glyceraldehyde 3-phosphate + Pyruvate => 1-Deoxy-D-xylulose 5-phosphate + CO2; inhibited by Methylacetylphosphonate; cofactor Thiamine diphosphate; rate law Competitive inhibition; recombinant; pH 8, 37 °C; concentration(Methylacetylphosphonate) 0 to 1e-05 M, Ki(Methylacetylphosphonate) 7.15e-07 ± 1.08e-07 M, concentration(Pyruvate) 0 to 0.00025 M, concentration(D-Glyceraldehyde 3-phosphate) 0.00012 M, concentration(unknown compound) 1e-07 M, concentration(Thiamine diphosphate) 0.001 M
  - D-Glyceraldehyde 3-phosphate + Pyruvate => CO2 + 1-Deoxy-D-xylulose 5-phosphate; inhibited by D-Glyceraldehyde; cofactor Thiamine diphosphate; rate law Competitive inhibition; recombinant; pH 8, 37 °C; concentration(Thiamine diphosphate) 0.001 M, Ki(D-Glyceraldehyde) 0.0032 ± 0.0004 M, concentration(Pyruvate) 0 to 0.00025 M, concentration(D-Glyceraldehyde) 0 to 1.5e-05 M, concentration(unknown compound) 1e-07 M, concentration(D-Glyceraldehyde 3-phosphate) 0.00012 M
  - D-Glyceraldehyde 3-phosphate + Pyruvate => CO2 + 1-Deoxy-D-xylulose 5-phosphate; inhibited by Methylacetylphosphonate; cofactor Thiamine diphosphate; rate law Noncompetitive inhibition; recombinant; pH 8, 37 °C; concentration(D-Glyceraldehyde 3-phosphate) 0 to 0.0001 M, concentration(unknown compound) 1e-07 M, Ki(Methylacetylphosphonate) 6.6e-06 ± 5e-07 M, concentration(Thiamine diphosphate) 0.001 M, concentration(Methylacetylphosphonate) 0 to 1e-05 M, concentration(Pyruvate) 0.00024 M
  - D-Glyceraldehyde 3-phosphate + Pyruvate => CO2 + 1-Deoxy-D-xylulose 5-phosphate; inhibited by D-Glyceraldehyde; cofactor Thiamine diphosphate; rate law Competitive inhibition; recombinant; pH 8, 37 °C; concentration(Pyruvate) 0.00024 M, concentration(D-Glyceraldehyde 3-phosphate) 0 to 0.0001 M, concentration(D-Glyceraldehyde) 0 to 1.5e-05 M, concentration(unknown compound) 1e-07 M, concentration(Thiamine diphosphate) 0.001 M, Ki(D-Glyceraldehyde) 0.0151 ± 0.0017 M